7,8-dihydroneopterin (Homo sapiens): relations recorded in Recon X
Pathway Commons derived these pairs by rule from the database's reactions. Any PMIDs belong to those reactions, and may not test the pair.

7,8-dihydroneopterin is produced from 7,8-dihydroneopterin 3'-triphosphate(4-) [PMID 1730777].
7,8-dihydroneopterin is used to produce 7,8-dihydroneopterin 3'-triphosphate(4-) [PMID 1730777].
7,8-dihydroneopterin reacts with hydrogenphosphate [PMID 1730777].